A drug

[Properties]
- Formula: C15H14ClN3O. C4H4O4
- Exact mass: 403.0935
- Mol weight: 403.81

[Efficacy]
- Antidepressant

Name of this drug: Dazadrol maleate (USAN)
KEGG drug D03659

[Cross-references]
- CAS: 25387-70-6
- PubChem: 47205882
- LigandBox: D03659
- NIKKAJI: J243.789I
